# N-acetyllactosaminide beta-1,6-N-acetylglucosaminyltransferase
EC 2.4.1.150
Class: Transferases > Glycosyltransferases > Hexosyltransferases
Systematic name: UDP-N-acetyl-alpha-D-glucosamine:beta-D-galactosyl-(1->4)-N-acetyl-beta-D-glucosaminyl-(1->3)-beta-D-galactosyl-(1->4)-N-acetyl-beta-D-glucosaminide 6-beta-N-acetylglucosaminyltransferase (configuration-inverting)
Also called: GCNT2 (gene name); GCNT3 (gene name); IGnT; I-branching beta1,6-N-acetylglucosaminyltransferase; N-acetylglucosaminyltransferase; uridine diphosphoacetylglucosamine-acetyllactosaminide beta1->6-acetylglucosaminyltransferase; Galbeta1->4GlcNAc-R beta1->6 N-acetylglucosaminyltransferase; UDP-N-acetyl-D-glucosamine:beta-D-galactosyl-1,4-N-acetyl-D-glucosaminide beta-1,6-N-acetyl-D-glucosaminyltransferase

Reaction:
- UDP-N-acetyl-alpha-D-glucosamine + beta-D-Gal-(1->4)-beta-D-GlcNAc-(1->3)-beta-D-Gal-(1->4)-beta-D-GlcNAc-R = UDP + beta-D-Gal-(1->4)-beta-D-GlcNAc-(1->3)-[beta-D-GlcNAc-(1->6)]-beta-D-Gal-(1->4)-beta-D-GlcNAc-R

Reactions in KEGG:
- UDP-N-acetyl-alpha-D-glucosamine + beta-D-Galactosyl-(1->4)-N-acetyl-beta-D-glucosaminyl-R <=> UDP + N-Acetyl-beta-D-glucosaminyl-1,6-beta-D-galactosyl-1,4-N-acetyl-D-glucosaminyl-R (R02790)
- UDP-N-acetyl-alpha-D-glucosamine + beta-D-Galactosyl-(1->4)-N-acetyl-beta-D-glucosaminyl-(1->3)-beta-D-galactosyl-(1->4)-beta-D-glucosyl-(1<->1)-ceramide <=> UDP + N-Acetyl-D-glucosaminyl-1,6-beta-D-galactosyl-1,4-N-acetyl-beta-D-glucosaminyl-1,3-beta-D-galactosyl-1,4-beta-D-glucosylceramide (R04654)
- UDP-N-acetyl-D-glucosamine + Paragloboside <=> UDP + G00174 (R06013)
- UDP-N-acetyl-D-glucosamine + nLc6Cer <=> UDP + G00077 (R06189)
- UDP-N-acetyl-alpha-D-glucosamine + beta-D-Gal-(1->4)-beta-D-GlcNAc-(1->3)-beta-D-Gal-(1->4)-beta-D-GlcNAc-R <=> UDP + beta-D-Gal-(1->4)-beta-D-GlcNAc-(1->3)-[beta-D-GlcNAc-(1->6)]-beta-D-Gal-(1->4)-beta-D-GlcNAc-R (R11879)

Substrates:
- UDP-N-acetyl-alpha-D-glucosamine; beta-D-Gal-(1->4)-beta-D-GlcNAc-(1->3)-beta-D-Gal-(1->4)-beta-D-GlcNAc-R

Products:
- UDP; beta-D-Gal-(1->4)-beta-D-GlcNAc-(1->3)-[beta-D-GlcNAc-(1->6)]-beta-D-Gal-(1->4)-beta-D-GlcNAc-R

Pathways:
- Glycosphingolipid biosynthesis - lacto and neolacto series (map00601)
- Metabolic pathways (map01100)

Comment:
- The enzyme acts on poly-N-acetyllactosamine [glycan chains of beta-D-galactosyl-(1->4)-N-acetyl-D-glucosamine units connected by beta(1,3) linkages] attached to proteins or lipids. It transfers a GlcNAc residue by beta(1,6)-linkage to galactosyl residues close to non-reducing terminals, introducing a branching pattern known as I branching.

Orthologs:
- N-acetyllactosaminide beta-1,6-N-acetylglucosaminyltransferase (GCNT2, K00742): human GCNT2

History:
- EC 2.4.1.150 created 1984 (EC 2.4.1.164 created 1989, incorporated 2016), modified 2017

References:
- van den Eijnden DH et al. Novikoff ascites tumor cells contain N-acetyllactosaminide beta 1 leads to 3 and beta 1 leads to 6 N-acetylglucosaminyltransferase activity. J Biol Chem 258:3435-7 (1983) PMID:6219989
- Basu M and Basu S. Biosynthesis in vitro of Ii core glycosphingolipids from neolactotetraosylceramide by beta 1-3- and beta 1-6-N-acetylglucosaminyltransferases from mouse T-lymphoma. J Biol Chem 259:12557-62 (1984) PMID:6238026
- Piller F et al. Biosynthesis of blood group I antigens. Identification of a UDP-GlcNAc:GlcNAc beta 1-3Gal(-R) beta 1-6(GlcNAc to Gal) N-acetylglucosaminyltransferase in hog gastric mucosa. J Biol Chem 259:13385-90 (1984) PMID:6490658
- Bierhuizen MF et al. Genomic organization of core 2 and I branching beta-1,6-N-acetylglucosaminyltransferases. Implication for evolution of the beta-1,6-N-acetylglucosaminyltransferase gene family. Glycobiology 5:417-25 (1995) PMID:7579796
- Ujita M et al. Regulation of I-branched poly-N-acetyllactosamine synthesis. Concerted actions by I-extension enzyme, I-branching enzyme, and beta1,4-galactosyltransferase I. J Biol Chem 274:9296-304 (1999) PMID:10092606
- Yeh JC et al. Molecular cloning and expression of a novel beta-1, 6-N-acetylglucosaminyltransferase that forms core 2, core 4, and I branches. J Biol Chem 274:3215-21 (1999) PMID:9915862
